L-arginine biosynthesis in Chlorobaculum parvum (strain DSM 263 / NCIMB 8327) (Chlorobium vibrioforme subsp. thiosulfatophilum)

Class: Amino-acid biosynthesis

Regulator: Arginine repressor, gene argR (Cpar_0987), UniProt B3QN92
  Location: Cytoplasm
  Function: Regulates arginine biosynthesis genes.

Sub-pathway: L-arginine from L-ornithine and carbamoyl phosphate
Step 2 of 3: Argininosuccinate synthase, gene argG (Cpar_0986), UniProt B3QN91, EC 6.3.4.5
  L-citrulline + L-aspartate + ATP = 2-(N(omega)-L-arginino)succinate + AMP + diphosphate + H(+) [RHEA:10932]
  Location: Cytoplasm
  Evidence for the pathway: by sequence model
Step 3 of 3: Argininosuccinate lyase, gene argH (Cpar_0985), UniProt B3QN90, EC 4.3.2.1
  2-(N(omega)-L-arginino)succinate = fumarate + L-arginine [RHEA:24020]
  Location: Cytoplasm
  Evidence for the pathway: by sequence model

Sub-pathway: N(2)-acetyl-L-ornithine from L-glutamate
Step 2 of 4: Acetylglutamate kinase, gene argB (Cpar_0989), UniProt B3QN94, EC 2.7.2.8
  N-acetyl-L-glutamate + ATP = N-acetyl-L-glutamyl 5-phosphate + ADP [RHEA:14629]
  Location: Cytoplasm
  Function: Catalyzes the ATP-dependent phosphorylation of N-acetyl-L-glutamate.
  Evidence for the pathway: by sequence model
